# N-Glycan biosynthesis (PW002501)

Organism: Saccharomyces cerevisiae S288C
Source: YMDB

## Proteins
Dolichyl-phosphate beta-glucosyltransferase (ALG5, YPL227C, P40350); Dolichol kinase (SEC59, YMR013C, P20048); Dolichyldiphosphatase (CAX4, YGR036C, P53223); Dolichol-phosphate mannosyltransferase (DPM1, YPR183W, P14020); UDP-N-acetylglucosamine--dolichyl-phosphate N-acetylglucosaminephosphotransferase (ALG7, YBR243C, P07286); UDP-N-acetylglucosamine transferase subunit ALG13 (ALG13, YGL047W, P53178); Chitobiosyldiphosphodolichol beta-mannosyltransferase (ALG1, YBR110W, P16661); Glycolipid 2-alpha-mannosyltransferase (KRE2, YDR483W, P27809); Alpha-1,2 mannosyltransferase KTR1 (KTR1, YOR099W, P27810); Probable mannosyltransferase KTR2 (KTR2, YKR061W, P33550); Probable mannosyltransferase KTR3 (KTR3, YBR205W, P38130)

## Metabolites
Uridine 5'-monophosphate; CDP; Guanosine diphosphate mannose; Uridine diphosphate glucose; Dolichyl b-D-glucosyl phosphate; Guanosine diphosphate; Uridine diphosphate-N-acetylglucosamine; Cytidine triphosphate; Uridine 5'-diphosphate; UDP-D-glucose; hydron; Dolichol phosphate; Dolichyl diphosphate; Dolichol-20; dolichyl D-mannosyl phosphate; dolichyl phosphate; (Glucosyl)2(mannosyl)9-(N-acetylglucosaminyl)2-diphosphodolichol; (Mannosyl)2-(N-acetylglucosaminyl)2-diphosphodolichol; (Mannosyl)3-(N-acetylglucosaminyl)2-diphosphodolichol; (Mannosyl)5-(N-acetylglucosaminyl)2-diphosphodolichol; (Mannosyl)6-(N-acetylglucosaminyl)2-diphosphodolichol; (Mannosyl)7-(N-acetylglucosaminyl)2-diphosphodolichol; (Mannosyl)8-(N-acetylglucosaminyl)2-diphosphodolichol; (Mannosyl)9-(N-acetylglucosaminyl)2-diphosphodolichol; (N-Acetylglucosaminyl)2-diphosphodolichol; Glucosyl-(mannosyl)9-(N-acetylglucosaminyl)2-diphosphodolichol; Mannosyl-(N-acetylglucosaminyl)2-diphosphodolichol; N-acetyl-α-D-glucosaminyl-diphosphodolichol; dolichyl β-D-mannosyl phosphate; (glucosyl)3(mannosyl)9-(N-acetylglucosaminyl)2-diphosphodolichol

## Reactions of these enzymes among the pathway's metabolites
1. Dolichol-20 + Cytidine triphosphate => Dolichol phosphate + hydron + CDP; enzyme: Dolichol kinase (SEC59)
2. Uridine diphosphate glucose + Dolichol phosphate => Uridine 5'-diphosphate + Dolichyl b-D-glucosyl phosphate; enzyme: Dolichyl-phosphate beta-glucosyltransferase (ALG5)
3. Guanosine diphosphate mannose + Dolichol phosphate => Guanosine diphosphate + dolichyl β-D-mannosyl phosphate; enzyme: Dolichol-phosphate mannosyltransferase (DPM1)
4. Dolichol phosphate + Uridine diphosphate-N-acetylglucosamine => Uridine 5'-monophosphate + N-acetyl-α-D-glucosaminyl-diphosphodolichol; enzyme: UDP-N-acetylglucosamine--dolichyl-phosphate N-acetylglucosaminephosphotransferase (ALG7)
5. Dolichol-20 + Cytidine triphosphate => dolichyl phosphate + CDP + hydron; enzyme: Dolichol kinase (SEC59)
6. dolichyl phosphate + Guanosine diphosphate mannose => Guanosine diphosphate + dolichyl D-mannosyl phosphate; enzyme: Dolichol-phosphate mannosyltransferase (DPM1)
7. (N-Acetylglucosaminyl)2-diphosphodolichol + Guanosine diphosphate mannose => Mannosyl-(N-acetylglucosaminyl)2-diphosphodolichol + Guanosine diphosphate + hydron; enzyme: Chitobiosyldiphosphodolichol beta-mannosyltransferase (ALG1)